MNXR150142: R08077

Reaction: cis-Prenyl-tRNA = tRNA containing 6-isopentenyladenosine
Not balanced or not checked.
Compounds:
- cis-Prenyl-tRNA (MNXM726715; seedM:cpd15171)
- tRNA containing 6-isopentenyladenosine (MNXM741488; seedM:cpd12546)

The same reaction in each source database:
- ModelSEED rxn07866 (R08077): tRNA containing 6-isopentenyladenosine = cis-Prenyl-tRNA
